Cell type: Photosynthetic, root
Species: Arabidopsis thaliana
Database: GreenCells
Tissue: root

Markers from single-cell data (lncRNA) (1):
- STRG.12999
